Thioredoxin-mediated redox regulation
Anti-Inflammatory Thioredoxin Family Proteins for Medicare, Healthcare and Aging Care. Junji Yodoi, et al. Nutrients. 2017 Oct;9(10):1081. PMC5691698, F1

Thioredoxin-mediated redox regulation. Thioredoxin (TRX) is transcriptionally upregulated in response to environmental or pathological factors associated with oxidative stress. TRX catalyzes the cleavage of protein disulfide bonds, thereby contributing to the maintenance of cellular redox homeostasis. TRX is secreted into the extracellular compartment via ER/Golgi-independent mechanisms (unconventional or nonclassical secretion), where it exhibits its protective effects against inflammation. Extracellular TRX is associated with membrane lipid rafts, where it can control the redox state of cell surface molecules, and influence the downstream signaling pathway. The internalization of extracellular TRX is also mediated through lipid rafts. Intracellularly, TRX interacts with a number of signaling molecules in a redox-dependent fashion. Txnip (also known as TBP-2 or VDUP1) has been identified as a negative regulator of TRX and the binding of Txnip inhibits the reducing activity of TRX. TRX and Txnip form a redox-sensitive signaling complex termed ‘redoxisome’, which may play a central role in the regulation of diverse biological processes ranging from metabolic and immunological pathways to inflammatory response and tumorigenesis. Ox, oxidized; Red, reduced; ROS, reactive oxygen species; TRX, thioredoxin; Txnip, thioredoxin interacting protein.
